Regulon: yybP-ykoY regulon
Species: Corynebacterium efficiens YS-314
Database: RegPrecise 3
Regulator family: RF00080
Regulog: yybP-ykoY - Corynebacteriaceae
Regulator type: RNA regulatory element
Size: 1 genes in 1 operons
Method: comparative genomics reconstruction; positions are relative to the first gene's start codon

Regulated operons:
- ykoY. Element: CTTTCGTAATGGAGG... at -178 (score 52.6). Genes: ykoY (CE1859): Membrane protein TerC, possibly involved in tellurium resistance.
